Dietary Fatty Acids and Microbiota-Brain Communication in Neuropsychiatric Diseases
Dietary Fatty Acids and Microbiota-Brain Communication in Neuropsychiatric Diseases. Maria Cristina Marrone, et al. Biomolecules. 2020 Jan;10(1):12. PMC7022659, F2

The figure sketches the current knowledge and the potential relationship between consumption of n-6 PUFAs- and SFAs-rich diets, production of pro-inflammatory eicosanoids mediators, derangement of microbial ecosystem and increased liability to neuropsychiatric diseases (NPDs). The prevalent ingestion of dietary n-6 PUFAs (and SFAs) is linked to the drastic alterations of microbiota diversity, inflamed microenvironment, overgrowth of harmful bacterial species (e.g., Enterobactericeae), metabolic endotoxemia (increased plasma endotoxins, such as LPS) and increased intestinal permeability. Besides the upregulation of cyclooxygenases- and lipoxygenases-dependent synthesis of eicosanoids, other mechanisms may contribute to dietary n-6 PUFAs/SFAs-induced dysbiosis, such as: 1) increased expression of NF-κB signaling pathway and induction of pro-inflammatory cytokines and 2) decreased synthesis of “specialized pro-resolving mediators” (SPMs) including the resolvins (RVs) series E (RvE) and D (RvD). The overall picture of systemic metabolic endotoxemia triggers immune dysregulation and recognition of pathogen-associated molecular patterns via toll-like receptors (TLRs) and in particular TLR4-dependent synthesis of pro-inflammatory cytokines (e.g., TNF-α, IL-1β, IL-6, and IL-12). In turn, reduced 5-HT synthesis, altered tryptophan metabolism and SCFAs balance contribute to dysfunctional microbiota-to-brain-communication. The reported deficits in plasma and brain EPA/DHA levels may further contribute to the disruption of DA and 5-HT function and, ultimately, to increased risk of depression, SCZ and.

Automatic matches of the figure's words to Homo sapiens gene names (unchecked): TLR4
